Main signaling pathways implicated in VE-cadherin/VM-positive cells
Vasculogenic Mimicry: Become an Endothelial Cell “But Not So Much”. Mónica Fernández-Cortés, et al. Front Oncol. 2019;9:803. PMC6714586, F1

Main signaling pathways implicated in VE-cadherin/VM-positive cells. VE-cadherin can be phosphorylated by VEGFR-2, alone or in a NRP-1-dependent manner, in response to different VEGF soluble factors. These stimuli lead to the phosphorylation of VE-cadherin at Y658 and its subsequent internalization. pY658-VEC can interact with p120 and Kaiso. This complex prevents Kaiso from binding its target genes (CCND1, WNT11), promoting VM formation in aggressive melanoma models. VE-PTP may be an important factor in the maintenance of VE-cadherin phosphorylation status, and catenins p120 or β-catenin may influence the VE-PTP/VE-cadherin axis. On the other hand, VM-positive aggressive melanoma cells showed an up-regulation in a number of proteins, as compared with poorly melanoma cells. One of these proteins was TIE-1, which may be a target of VE-PTP, suggesting an implication in the TIE/angiopoietin pathway.

Candidate Homo sapiens genes, from OCR of the figure and alias matching: NRP1, CAD, CCND1, WNT11
Candidate Mus musculus genes, from OCR of the figure and alias matching: Nrp1, Cad, Ccnd1, Wnt11
